MNXR167887: reaction in the MetaNetX namespace

Reaction: FADH2 (MNXM1105762) + (2E,9Z)-hexadecadienoyl-CoA (MNXM146680) + 2 H(+) (MNXM1) = FAD (MNXM1364149) + (9Z)-hexadecenoyl-CoA (MNXM1364251)
Mass and charge balanced.
Compounds:
- FADH2 (MNXM1105762; chebi:58307), C27H33N9O15P2, charge -2, SMILES CC1=CC2=C(C=C1C)N(C[C@H](O)[C@H](O)[C@H](O)COP(=O)([O-])OP(=O)([O-])OC[C@H]1O[C@@H](N3C=NC4=C3N=CN=C4N)[C@H](O)[C@@H]1O)C1=C(N2)C(=O)NC(=O)N1
- (2E,9Z)-hexadecadienoyl-CoA (MNXM146680; chebi:77549), C37H58N7O17P3S, charge -4, SMILES CCCCCC/C=C\CCCCC/C=C/C(=O)SCCNC(=O)CCNC(=O)[C@H](O)C(C)(C)COP(=O)([O-])OP(=O)([O-])OC[C@H]1O[C@@H](N2C=NC3=C2N=CN=C3N)[C@H](O)[C@@H]1OP(=O)([O-])[O-]
- H(+) (MNXM1; mnx:PROTON), H, charge 1, SMILES [H+]
- FAD (MNXM1364149; chebi:57692), C27H33N9O15P2, charge 0, SMILES CC1=CC2=C(C=C1C)N(C[C@H](O)[C@H](O)[C@H](O)COP(=O)(O)OP(=O)(O)OC[C@H]1O[C@@H](N3C=NC4=C3N=CN=C4N)[C@H](O)[C@@H]1O)C1=NC(=O)NC(=O)C1=N2
- (9Z)-hexadecenoyl-CoA (MNXM1364251; chebi:61540), C37H60N7O17P3S, charge -4, SMILES CCCCCC/C=C\CCCCCCCC(=O)SCCNC(=O)CCNC(=O)[C@H](O)C(C)(C)COP(=O)([O-])OP(=O)([O-])OC[C@H]1O[C@@H](N2C=NC3=C2N=CN=C3N)[C@H](O)[C@@H]1OP(=O)([O-])[O-]

The same reaction in each source database:
- Rhea 40859: (9Z)-hexadecenoyl-CoA + FAD + H(+) = (2E,9Z)-hexadecadienoyl-CoA + FADH2
- VMH RE2913M: Flavin adenine dinucleotide oxidized + Hexadecenoyl-CoA (n-C16:1CoA) => Flavin adenine dinucleotide reduced + trans,cis-hexadeca-2,9-dienoyl-CoA
- VMH RE2913X: Flavin adenine dinucleotide oxidized + Hexadecenoyl-CoA (n-C16:1CoA) => Flavin adenine dinucleotide reduced + trans,cis-hexadeca-2,9-dienoyl-CoA
